# p53, CG33336 gene product from transcript CG33336-RB (Drosophila melanogaster)

Lipid-related gene in the LIPID MAPS Proteome Database (LMP008947). Gene ID 2768677. UniProt Q9N6D8, Q8IMZ4.

Synonyms: ['CG10873', 'CG31325', 'CG33336', 'D-p53', 'Dm-P53', 'Dmel\CG33336', 'dmp53', 'Dmp53', 'DmP53', 'DMP53', 'dp53', 'Dp53', 'prac']
Map Location: 94D10-94D10
GO function: sequence-specific DNA binding transcription factor activity (IEA); transcription regulatory region DNA binding (IEA)
GO process: apoptotic process (IEA)
GO component: nucleus (IEA)
Domains: p53-like transcription factor, DNA-binding; p53/RUNT-type_TF_DNA-bd; p53_C_Drosophila; p53_DNA-bd; p53_tumour_suppressor